Disease: Saccharopinuria
KEGG disease H01242
Category: Inherited metabolic disorder

Saccharopinuria is a metabolic disorder caused by a defect in a bifunctional protein with lysine-ketoglutarate reductase (LKR) activity and saccharopine dehydrogenase (SDH) activity, aminoadipic semialdehyde synthase (AASS), which catalyzes the first two steps in the lysine-degradation pathway. Patients with this disorder have both hyperlysinemia and saccharopinuria, although the saccharopinuria is much more severe. It seems likely that this disorder results from specific mutations in the portion of AASS encoding SDH, which could explain the high levels of saccharopine, compared with that in patients with hyperlysinemia.

Genes:
* AASS (aminoadipate-semialdehyde synthase)

Pathways:
* Lysine degradation (hsa00310)

Networks:
* Lysine degradation (nt06036)

Classification:
* Human diseases in ICD-11 classification > 05 Endocrine, nutritional or metabolic diseases > Metabolic disorders > Inborn errors of metabolism > 5C50  Inborn errors of amino acid or other organic acid metabolism
* Pathway-based classification of diseases > Amino acid metabolism > nt06036  Lysine degradation

Cross-references:
* ICD-11: 5C50.4
* MeSH: C537218
* OMIM: 268700

References:
* Sacksteder KA et al. Identification of the alpha-aminoadipic semialdehyde synthase gene, which is defective in familial hyperlysinemia. Am J Hum Genet 66:1736-43 (2000) PMID:10775527 [description, gene]
* Dancis J et al. Familial hyperlysinemia: enzyme studies, diagnostic methods, comments on terminology. Am J Hum Genet 31:290-9 (1979) PMID:463877
